ITGA5
Organism: Homo sapiens
Identifier: P08648
Protein name: Integrin alpha-5

Regulation collected from pathway and interaction resources:
- FN1 (Fibronectin) activates ITGA5 [BioGRID, CellTalkDB, ELM, EMBRACE, Fantom5, HINT, HPMR, HPRD, IntAct, KEGG, LMPID, Lit-BM-17, Ramilowski2015, SPIKE, STRING, Wang, connectomeDB2020, iTALK; PMID 1532572, 23154389, 1694173, 17015452, 17158881, 18480047, 19738201, 22451694, 24658351, 27033701, 6325925, 9117344, 25237190, 26456826, 33961781, 33962943, 7681433, 10772816, 11801679, 9211865, 16457822, 11423542, 20643357]
- ADAM15 (Disintegrin and metalloproteinase domain-containing protein 15) activates ITGA5 [CellTalkDB, EMBRACE, Fantom5, HPMR, Ramilowski2015, Wang, connectomeDB2020, iTALK; PMID 9914169, 9516430, 952]
- COL18A1 (Collagen alpha-1(XVIII) chain) activates ITGA5 [CellTalkDB, Fantom5, HPMR, HPRD, Ramilowski2015, STRING, Wang, connectomeDB2020, iTALK; PMID 12682293, 11158588, 11]
- CBL (E3 ubiquitin-protein ligase CBL) inhibits ITGA5 [Adhesome, Wang; PMID 15728256, 9663390]
- CCN2 (CCN family member 2) acts on ITGA5 [CellTalkDB, EMBRACE, Fantom5, Ramilowski2015, SPIKE, connectomeDB2020, iTALK, talklr; PMID 18167060, 16457822]
- COL1A1 (Collagen alpha-1(I) chain) activates ITGA5 [CellTalkDB, Cellinker, EMBRACE, Fantom5, HPRD, Ramilowski2015, SPIKE, Wang, connectomeDB2020, iTALK; PMID 1693626, 16189514]
- GIPC1 (PDZ domain-containing protein GIPC1) acts on ITGA5 [HPRD, Lit-BM-17, PDZBase; PMID 11479315, 11852236]
- SPP1 (Osteopontin) activates ITGA5 [CellTalkDB, Fantom5, HPRD, Ramilowski2015, SPIKE, Wang, iTALK; PMID 7592829, 16713569]
- VTN (Vitronectin) activates ITGA5 [CellTalkDB, EMBRACE, Fantom5, HPMR, Ramilowski2015, STRING, Wang, connectomeDB2020, iTALK; PMID 11331280, 23154389]
- ADAM17 (Disintegrin and metalloproteinase domain-containing protein 17) activates ITGA5 [CellTalkDB, EMBRACE, Fantom5, HPMR, Ramilowski2015, Wang, connectomeDB2020, iTALK; PMID 14970227]
- ADAM23 (Disintegrin and metalloproteinase domain-containing protein 23) activates ITGA5 [EMBRACE, Fantom5, HPMR, Ramilowski2015, Wang, connectomeDB2020, iTALK; PMID 10749942]
- ANGPT1 (Angiopoietin-1) acts on ITGA5 [CellTalkDB, Cellinker, EMBRACE, Fantom5, HPRD, Ramilowski2015, STRING, Wang, connectomeDB2020, iTALK; PMID 15781448]
- ANGPTL2 (Angiopoietin-related protein 2) acts on ITGA5 [connectomeDB2020; PMID 29074299]
- ANGPTL3 (Angiopoietin-related protein 3) acts on ITGA5 [CellTalkDB, Cellinker, EMBRACE, Fantom5, HPRD, Ramilowski2015, connectomeDB2020, iTALK; PMID 11877390]
- CCN1 (CCN family member 1) activates ITGA5 [CellTalkDB, Cellinker, EMBRACE, Fantom5, HPMR, Ramilowski2015, Wang, connectomeDB2020, iTALK; PMID 9446626]
- CCN3 (CCN family member 3) acts on ITGA5 [Guide2Pharma; PMID 12695522]
- CCN4 (CCN family member 4) acts on ITGA5 [connectomeDB2020; PMID 29330021]
- COMP (Cartilage oligomeric matrix protein) activates ITGA5 [Wang, connectomeDB2020; PMID 20033473]
- CSK (Tyrosine-protein kinase CSK) activates ITGA5 [Adhesome; PMID 10592173]
- CXCL12 (Stromal cell-derived factor 1) acts on ITGA5 [connectomeDB2020; PMID 29301984]
- EGFR (Epidermal growth factor receptor) acts on ITGA5 [HPRD, PhosphoPoint; PMID 10888683]
- ERBB2 (Receptor tyrosine-protein kinase erbB-2) acts on ITGA5 [HPRD, PhosphoPoint; PMID 15757908]
- FBN1 (Fibrillin-1) acts on ITGA5 [CellTalkDB, Cellinker, EMBRACE, Fantom5, Ramilowski2015, STRING, connectomeDB2020, iTALK; PMID 20686071]
- FGA (Fibrinogen alpha chain) acts on ITGA5 [CellTalkDB, Fantom5, Ramilowski2015, STRING, connectomeDB2020, iTALK; PMID 15031111]
- FGB (Fibrinogen beta chain) acts on ITGA5 [CellTalkDB, Fantom5, Ramilowski2015, connectomeDB2020, iTALK, talklr; PMID 15031111]
- FGFR2 (Fibroblast growth factor receptor 2) acts on ITGA5 [HPRD, PhosphoPoint; PMID 15728256]
- FGG (Fibrinogen gamma chain) acts on ITGA5 [CellTalkDB, Fantom5, Ramilowski2015, connectomeDB2020, iTALK, talklr; PMID 15031111]
- FLT4 (Vascular endothelial growth factor receptor 3) acts on ITGA5 [HPRD, PhosphoPoint; PMID 15389531]
- HHEX (Hematopoietically-expressed homeobox protein HHEX) acts on ITGA5 [SPIKE; PMID 12588764]
- L1CAM (Neural cell adhesion molecule L1) acts on ITGA5 [BioGRID, CellTalkDB, Cellinker, Fantom5, HPRD, Ramilowski2015, connectomeDB2020, iTALK; PMID 10871287]
- MET (Hepatocyte growth factor receptor) acts on ITGA5 [Cellinker; PMID 28536399]
- MIA (Melanoma-derived growth regulatory protein) acts on ITGA5 [Cellinker; PMID 19200257]
- PLA2G2A (Phospholipase A2, membrane associated) acts on ITGA5 [connectomeDB2020; PMID 25398877]
- PLAU (Urokinase-type plasminogen activator) acts on ITGA5 [CellTalkDB, EMBRACE, Fantom5, STRING, iTALK; PMID 32196115]
- PTK2 (Focal adhesion kinase 1) activates ITGA5 [Adhesome, Wang; PMID 11927607]
- PTPN2 (Tyrosine-protein phosphatase non-receptor type 2) activates ITGA5 [Adhesome; PMID 15592458]
- SPON2 (Spondin-2) acts on ITGA5 [connectomeDB2020; PMID 29440144]
- TEK (Angiopoietin-1 receptor) acts on ITGA5 [Cellinker, Wang; PMID 30185785]
- TLN1 (Talin-1) activates ITGA5 [Adhesome, Wang; PMID 17218263]
- TNC (Tenascin) activates ITGA5 [CellTalkDB, Cellinker, EMBRACE, Fantom5, HPRD, Ramilowski2015, Wang, iTALK; PMID 9314546]
- VEGFD (Vascular endothelial growth factor D) acts on ITGA5 [CellTalkDB, Fantom5, STRING, iTALK; PMID 32196115]
- Signalling regulators without a cited paper, each activates ITGA5: CHAD, COL11A1, COL11A2, COL1A2, COL2A1, COL3A1, COL4A1, COL4A2, COL4A4, COL4A6, COL5A1, COL5A2, COL5A3, COL6A1, COL6A2, COL6A3, COL6A6, IBSP, LAMA1, LAMA2, LAMA3, LAMA4, LAMA5, LAMB1, LAMB2, LAMB3, LAMB4, LAMC1, LAMC2, LAMC3, RELN, THBS1, THBS2, THBS3, THBS4, TNN, TNR, TNXB, VWF [Wang]; PRG4, SEPTIN9 [KEGG]
- SP1 (Transcription factor Sp1) induces transcription of ITGA5 [DoRothEA-A, ExTRI, GEREDB, HTRI, HTRIdb, TFactS, TRRUST, DoRothEA confidence A; PMID 15825163, 18775869, 22227038, 24130169]
- FOSB+JUN complex induces transcription of ITGA5 [ExTRI, GEREDB, TFactS; PMID 17384273, 21343398]
- FOSB+JUNB complex induces transcription of ITGA5 [ExTRI, GEREDB, TFactS; PMID 17384273, 21343398]
- FOSB+JUND complex induces transcription of ITGA5 [ExTRI, GEREDB, TFactS; PMID 17384273, 21343398]
- FOSL1+JUN complex induces transcription of ITGA5 [ExTRI, GEREDB, TFactS; PMID 17384273, 21343398]
- FOSL1+JUNB complex induces transcription of ITGA5 [ExTRI, GEREDB, TFactS; PMID 17384273, 21343398]
- FOSL1+JUND complex induces transcription of ITGA5 [ExTRI, GEREDB, TFactS; PMID 17384273, 21343398]
- FOSL2+JUN complex induces transcription of ITGA5 [ExTRI, GEREDB, TFactS; PMID 17384273, 21343398]
- FOSL2+JUNB complex induces transcription of ITGA5 [ExTRI, GEREDB, TFactS; PMID 17384273, 21343398]
- FOSL2+JUND complex induces transcription of ITGA5 [ExTRI, GEREDB, TFactS; PMID 17384273, 21343398]
- FOS+JUN complex induces transcription of ITGA5 [ExTRI, GEREDB, TFactS; PMID 17384273, 21343398]
- FOS+JUNB complex induces transcription of ITGA5 [ExTRI, GEREDB, TFactS; PMID 17384273, 21343398]
- FOS+JUND complex induces transcription of ITGA5 [ExTRI, GEREDB, TFactS; PMID 17384273, 21343398]
- JUN complex induces transcription of ITGA5 [ExTRI, GEREDB, TFactS; PMID 17384273, 21343398]
- JUNB complex induces transcription of ITGA5 [ExTRI, GEREDB, TFactS; PMID 17384273, 21343398]
- JUNB+JUND complex induces transcription of ITGA5 [ExTRI, GEREDB, TFactS; PMID 17384273, 21343398]
- JUND complex induces transcription of ITGA5 [ExTRI, GEREDB, TFactS; PMID 17384273, 21343398]
- JUN+JUNB complex induces transcription of ITGA5 [ExTRI, GEREDB, TFactS; PMID 17384273, 21343398]
- JUN+JUND complex induces transcription of ITGA5 [ExTRI, GEREDB, TFactS; PMID 17384273, 21343398]
- ZEB2 (Zinc finger E-box-binding homeobox 2) induces transcription of ITGA5 [ExTRI, NTNU.Curated, TRRUST, DoRothEA confidence D; PMID 22227038, 24130169]
- AR (Androgen receptor) regulates transcription of ITGA5 [HTRIdb; PMID 20610535]
- DIDO1 (Death-inducer obliterator 1) induces transcription of ITGA5 [SIGNOR; PMID 22469980]
- E2F4 (Transcription factor E2F4) regulates transcription of ITGA5 [HTRIdb; PMID 17531812]
- ETS1 (Protein C-ets-1) induces transcription of ITGA5 [GEREDB, PAZAR, RegNetwork, TRED, DoRothEA confidence A; PMID 11691823]
- HOXD3 (Homeobox protein Hox-D3) induces transcription of ITGA5 [DoRothEA-A, ExTRI, GEREDB, RegNetwork, SIGNOR, TRED, TRRUST, DoRothEA confidence A; PMID 14610084]
- NFIC (Nuclear factor 1 C-type) represses transcription of ITGA5 [ARACNe-GTEx, TRRUST, DoRothEA confidence A; PMID 18775869]
- PAX6 (Paired box protein Pax-6) induces transcription of ITGA5 [RegNetwork, TFe, TRED, TRRUST, DoRothEA confidence A; PMID 10954416]
- SP3 (Transcription factor Sp3) induces transcription of ITGA5 [HTRI, HTRIdb, DoRothEA confidence D; PMID 18775869]
- Transcription factors without a cited paper, each regulates transcription of ITGA5: FOS [ENCODE-proximal, PAZAR, RegNetwork, TRED, DoRothEA confidence A]
- hsa-miR-31 targets the mRNA of ITGA5 [miRTarBase, miRecords; PMID 19524507, 26729197, 27050274]
- hsa-miR-148b targets the mRNA of ITGA5 [miRTarBase; PMID 23233531, 23238785]
- hsa-miR-92a-3p targets the mRNA of ITGA5 [miRTarBase; PMID 19460962, 33742265]
- hsa-miR-148a targets the mRNA of ITGA5 [miRTarBase; PMID 21703006]
- hsa-miR-152-3p targets the mRNA of ITGA5 [miRTarBase; PMID 23238588]
- hsa-miR-17-3p;hsa-miR-17* targets the mRNA of ITGA5 [miRTarBase; PMID 27499367]
- hsa-miR-205-5p targets the mRNA of ITGA5 [miRTarBase; PMID 24434435]
- hsa-miR-26a-5p targets the mRNA of ITGA5 [miRTarBase; PMID 25537511]
- hsa-miR-31* targets the mRNA of ITGA5 [miRecords; PMID 19524507]
- hsa-miR-760 targets the mRNA of ITGA5 [miRTarBase; PMID 32089706]
- Binding partners, no direction known: ADAM12 [Adhesome, Wang; PMID 15242759]; ARHGAP5 [Adhesome, HPRD; PMID 8537347]; CALR [Adhesome, Wang; PMID 12196561, 7559457]; CD47 [Adhesome, Wang; PMID 2277087]; FHL2 [Adhesome, Wang; PMID 15117962]; ITGB1 [Adhesome, BioGRID, HINT, HPRD, IntAct, Lit-BM-17, SPIKE, Wang; PMID 12724312, 12883474, 16099422, 20643357, 21947080, 7504269, 38060559, 12114318, 22178926, 22451694, 25237190, 25475857, 33961781, 33962943, 3546305, 30021884, 14681455]; ITGB3 [Adhesome, BioGRID, HPRD, Wang; PMID 11756480, 1694173, 22470492]; ITGB5 [Adhesome, HPRD, SPIKE, Wang; PMID 11462216, 7592829, 16189514]; LGALS9 [HINT, InnateDB; PMID 18024965, 33961781]; NISCH [Adhesome, HPRD; PMID 11231431, 12868002, 15028619]; PKD1 [Adhesome, Wang; PMID 10532593]; PLAUR [Adhesome, Wang; PMID 14985115]; PXN [Adhesome, Wang; PMID 10604475]; SHARPIN [Adhesome, HINT, IntAct, Lit-BM-17; PMID 21947080, 26600301]; THY1 [Adhesome, Wang; PMID 15897908]; TSPAN1 [Adhesome, Wang; PMID 10427099]

Intercellular roles and location: adhesion, cell adhesion, cell surface, extracellular, intracellular, ligand, matrix adhesion, plasma membrane, plasma membrane transmembrane, receptor, transmembrane, transmembrane predicted